# TNFSF14
Organism: Homo sapiens
Identifier: O43557
Protein name: Tumor necrosis factor ligand superfamily member 14

Regulation collected from pathway and interaction resources:
- ETS1 (Protein C-ets-1) induces transcription of TNFSF14 [CytReg, PAZAR, RegNetwork, TRED, TRRUST, DoRothEA confidence A; PMID 12215452]
- ETS2 (Protein C-ets-2) induces transcription of TNFSF14 [CytReg; PMID 12215452]
- FOXP3 (Forkhead box protein P3) regulates transcription of TNFSF14 [HTRIdb; PMID 20554955]
- NFATC1 (Nuclear factor of activated T-cells, cytoplasmic 1) induces transcription of TNFSF14 [CytReg; PMID 12215452]
- NFATC2 (Nuclear factor of activated T-cells, cytoplasmic 2) induces transcription of TNFSF14 [CytReg; PMID 12215452]
- NFKB1 (Nuclear factor NF-kappa-B p105 subunit) induces transcription of TNFSF14 [HOCOMOCO, TRRUST, DoRothEA confidence C; PMID 21243522]
- RELA (Transcription factor p65) induces transcription of TNFSF14 [TRRUST, DoRothEA confidence D; PMID 21243522]
- SP1 (Transcription factor Sp1) induces transcription of TNFSF14 [CytReg, RegNetwork, TRED, TRRUST, DoRothEA confidence A; PMID 12215452]
- Binding partners, no direction known: LTB [HPRD, SPIKE; PMID 10318773, 17145710]; TMEM11 [HINT, HuRI, IntAct; PMID 33961781, 32296183]; TNFSF14 [DIP, HINT, IntAct; PMID 25087510, 10799510, 34709351]

Intercellular roles and location: adhesion, cell adhesion, cell surface, cell surface ligand, extracellular, intracellular, ligand, plasma membrane, secreted, transmembrane, transmembrane predicted